pttg1ipb (ZFIN:ZDB-GENE-041010-10)
GO-CAM causal activity model. Organism: Danio rerio.

Annotated activities:
- pttg1ipb acts causally upstream of or within hemopoiesis [mutant phenotype: PMID 21571218]